MNXR136561: 3-dehydroquinate dehydratase

Reaction: 5-Dehydroshikimate + H2O = H(+) + 3-dehydroquinate
Mass and charge balanced.

The same reaction in each source database:
- ModelSEED rxn11213 (3-dehydroquinate dehydratase; rll_56): 5-Dehydroquinate = H2O + 5-Dehydroshikimate
